MNXR96117: ATP:dAMP phosphotransferase, chloroplast

Reaction: ATP (MNXM3) + dAMP (MNXM432) = ADP (MNXM40333) + dADP (MNXM735047)
Mass and charge balanced.
Compounds:
- ATP (MNXM3; chebi:30616), C10H12N5O13P3, charge -4, SMILES NC1=NC=NC2=C1N=CN2[C@@H]1O[C@H](COP(=O)([O-])OP(=O)([O-])OP(=O)([O-])[O-])[C@@H](O)[C@H]1O
- dAMP (MNXM432; chebi:58245), C10H12N5O6P, charge -2, SMILES NC1=NC=NC2=C1N=CN2[C@H]1C[C@H](O)[C@@H](COP(=O)([O-])[O-])O1
- ADP (MNXM40333; chebi:456216), C10H12N5O10P2, charge -3, SMILES NC1=NC=NC2=C1N=CN2[C@@H]1O[C@H](COP(=O)([O-])OP(=O)([O-])[O-])[C@@H](O)[C@H]1O
- dADP (MNXM735047; chebi:57667), C10H12N5O9P2, charge -3, SMILES NC1=NC=NC2=C1N=CN2[C@H]1C[C@H](O)[C@@H](COP(=O)([O-])OP(=O)([O-])[O-])O1
EC numbers: 2.7.4.11 ((deoxy)adenylate kinase); 2.7.4.13 ((deoxy)nucleoside-phosphate kinase); 2.7.4.3 (adenylate kinase); 2.7.4.4 (nucleoside-phosphate kinase)

The same reaction in each source database:
- BiGG ATDAMh (ATP:dAMP phosphotransferase, chloroplast): ADP C10H12N5O10P2 + DADP C10H12N5O9P2 = ATP C10H12N5O13P3 + DAMP C10H12N5O6P
- BiGG ATDAMm (ATP:dAMP phosphotransferase, mitochondria): ADP C10H12N5O10P2 + DADP C10H12N5O9P2 = ATP C10H12N5O13P3 + DAMP C10H12N5O6P
- BiGG DADK (Deoxyadenylate kinase): ADP C10H12N5O10P2 + DADP C10H12N5O9P2 = ATP C10H12N5O13P3 + DAMP C10H12N5O6P
- KEGG R01547 (ATP:dAMP phosphotransferase): ATP + dAMP <=> ADP + dADP
- MetaCyc DEOXYADENYLATE-KINASE-RXN: ATP + dAMP => ADP + dADP
- Rhea 23100: dAMP + ATP = dADP + ADP
- SABIO-RK 314: ATP + dAMP = ADP + dADP
- ModelSEED rxn01127 (ATP:dAMP phosphotransferase; (deoxy)adenylate kinase; ATP:(d)AMP phosphotransferase; R01547; deoxyadenylate kinase; deoxyadenylatekinase): ATP + H+ + dAMP = ADP + dADP
- ModelSEED rxn32470 (ATP:dAMP phosphotransferase; (deoxy)adenylate kinase; ATP:(d)AMP phosphotransferase; deoxyadenylate kinase; deoxyadenylatekinase; rxn651_p): ATP + H+ + dAMP = ADP + dADP
- ModelSEED rxn32473 (ATP:dAMP phosphotransferase; (deoxy)adenylate kinase; ATP:(d)AMP phosphotransferase; deoxyadenylate kinase; deoxyadenylatekinase; rxn651_m): ATP + H+ + dAMP = ADP + dADP
- VMH r0345: ATP + dAMP(2-) => ADP + dADP
